OR52K3P (Homo sapiens): relations recorded in Comparative Toxicogenomics Database

OR52K3P is affected by Arsenic Trioxide [PMID 26705709]; nickel atom [PMID 23195993]; trichostatin A [PMID 26705709]; valproic acid [PMID 28001369].